Cytochrome bc1-complex, mitochondrial
Rattus norvegicus, CORUM

Complex III of the mitochondrial electron transport chain, ubiquinol-cytochrome c reductase, was isolated by blue native polyacrylamide gel electrophoresis. The mitochondrial targeting presequence of the Rieske iron-sulfur protein is processed in a single step after insertion into the cytochrome bc1 complex in mammals and retained as a subunit in the complex (PMID: 8386158).

Synonyms: Cytochrome bc1-complex (EC 1.10.2.2), mitochondrial; Complex III; Cytochrome reductase; Ubiquinol:cytochrome c oxidoreductase
Functions: tricarboxylic acid cycle; generation of precursor metabolites and energy; aerobic respiration; hydrogen transport; respiratory electron transport chain; mitochondrial inner membrane
Cell line: heart muscle
Purification: blue native page; far western blotting
Reference: PMID 12794875

Subunits (10):
- Uqcr11 (ubiquinol-cytochrome c reductase, complex III subunit XI): Protein Uqcr11
- Uqcrh (ubiquinol-cytochrome c reductase hinge protein): Cytochrome b-c1 complex subunit 6, mitochondrial
- Cyc1 (cytochrome c-1): Cytochrome c-1
- Uqcrq (ubiquinol-cytochrome c reductase, complex III subunit VII): Cytochrome b-c1 complex subunit 8
- Uqcrb (ubiquinol-cytochrome c reductase binding protein): Cytochrome b-c1 complex subunit 7
- mt-Cytb (cytochrome b, mitochondrial): Cytochrome b
- Uqcrc1 (ubiquinol-cytochrome c reductase core protein 1): Cytochrome b-c1 complex subunit 1, mitochondrial
- Uqcrc2 (ubiquinol cytochrome c reductase core protein 2): Cytochrome b-c1 complex subunit 2, mitochondrial
- Uqcrfs1 (ubiquinol-cytochrome c reductase, Rieske iron-sulfur polypeptide 1): Cytochrome b-c1 complex subunit Rieske, mitochondrial
- Uqcr10 (ubiquinol-cytochrome c reductase, complex III subunit X): LOC685322 protein
